Organism: Aspergillus terreus NIH2624
Core enzymes: PR-PKS, TC (PbcA)

Genes, in cluster order
- atA (ATEG_06272; EAU32816.1; 446 aa, -): FAD-dependent monooxygenase AtA
- atB (ATEG_06273; EAU32817.1; 514 aa, +): major facilitator superfamily transporter AtB
- atC (ATEG_06274; EAU32818.1; 606 aa, +): glucose-methanol-choline family oxidoreductase AtC
- atX (ATEG_06275; EAU32819.1; 1803 aa, -): polyketide synthase AtX
- atD (ATEG_06276; EAU32820.1; 320 aa, +): cupin domain-containing protein AtD
- atE (ATEG_06277; EAU32821.1; 535 aa, +): cytochrome P450 monooxygenase AtE
- atF (ATEG_06278; EAU32822.1; 785 aa, -): transcription factor AtF
- ATEG_06279 (EAU32823.1; 500 aa, -): hypothetical protein ATEG_06279
- atG (ATEG_06280; EAU32824.1; 157 aa, +): truncated cytochrome P450 monooxygenase AtG

References: PMID 25265334, PMID 29391515, doi:10.1021/ol502242a

The cluster makes terreic acid (FunBGCs FBGC00326).